ent-kaur-16-ene + reduced [NADPH--hemoprotein reductase] + O2 = ent-kaur-16-en-19-ol + oxidized [NADPH--hemoprotein reductase] + H2O + H(+)
Rhea reaction RHEA:13045

Left side:
- ent-kaur-16-ene [ent-kaurene]: CHEBI:15415; formula C20H32, charge 0; SMILES C=C1C[C@@]23CC[C@@H]4C(C)(C)CCC[C@@]4(C)[C@@H]2CC[C@@H]1C3
- reduced [NADPH--hemoprotein reductase]: GENERIC:11964; reactive part FMNH2 (CHEBI:57618)
- O2 [dioxygen]: CHEBI:15379; formula O2, charge 0; SMILES O=O
Right side:
- ent-kaur-16-en-19-ol: CHEBI:15416; formula C20H32O, charge 0; SMILES C=C1C[C@@]23CC[C@@H]4[C@](C)(CO)CCC[C@@]4(C)[C@@H]2CC[C@H]1C3
- oxidized [NADPH--hemoprotein reductase]: GENERIC:11965; reactive part FMN (CHEBI:58210)
- H2O [water]: CHEBI:15377; formula H2O, charge 0; SMILES O
- H(+) [hydron]: CHEBI:15378; formula H, charge 1; SMILES [H+]
Reaction SMILES (left to right): [H][C@@]12CC[C@@H]3C[C@@]1(CC[C@]1([H])C(C)(C)CCC[C@@]21C)CC3=C.CC1=C(C)C=C2C(=C1)NC1=C(NC(=O)NC1=O)N2C[C@H](O)[C@H](O)[C@H](O)COP(=O)([O-])[O-].O=O>>[H][C@]12CC[C@]34CC(=C)[C@@H](CC[C@@]3([H])[C@]1(C)CCC[C@@]2(C)CO)C4.CC1=C(C)C=C2C(=C1)/N=C1/C(=O)[N-]C(=O)N=C1N2C[C@H](O)[C@H](O)[C@H](O)COP(=O)([O-])[O-].[H]O[H].[H+]
Status: approved, chemically balanced.
Cross-references: MetaCyc 1.14.13.78-RXN; KEGG R06291
Comment: RHEA:13045 part of RHEA:32323

Enzymes curated in Swiss-Prot (6 proteins, 6 organisms):
- Arabidopsis thaliana (Mouse-ear cress): KO, Ent-kaurene oxidase, chloroplastic (Q93ZB2; physiological direction left-to-right; experimental; PMID:20698828, PMID:9952446)
- Gibberella fujikuroi (strain CBS 195.34 / IMI 58289 / NRRL A-6831) (Bakanae and foot rot disease fungus) (Fusarium fujikuroi): P450-4, Ent-kaurene oxidase P450-4 (S0E3D0; physiological direction left-to-right; experimental; PMID:11472927)
- Oryza sativa subsp. japonica (Rice): CYP701A6, Ent-kaurene oxidase 2 (Q5Z5R4; physiological direction left-to-right; experimental; PMID:22247270, PMID:22487175)
- Salvia miltiorrhiza (Chinese sage): KO, Ent-kaurene oxidase (A0A0G2RKY1; physiological direction left-to-right; experimental; PMID:26971881)
- Fusarium fujikuroi (Bakanae and foot rot disease fungus) (Gibberella fujikuroi): CYP503A1, Ent-kaurene oxidase (O94142; physiological direction left-to-right; by similarity)
- Gibberella intermedia (Bulb rot disease fungus) (Fusarium proliferatum): CYP503A1, Ent-kaurene oxidase (Q701P2; physiological direction left-to-right; by similarity)

Literature: PMID:9952446, PMID:22487175, PMID:2223832, PMID:1397591, PMID:22247270
